ubiquitin-C-terminal-thiolester hydrolase
KEGG reaction R02418

## Equation
Ubiquitin C-terminal thiolester + H2O <=> Ubiquitin + Thiol

## Compounds
- H2O (C00001, H2O)
- Thiol (C00145, HSR)
- Ubiquitin (C00496)
- Ubiquitin C-terminal thiolester (C04090)

## Enzymes
- ubiquitinyl hydrolase 1 (EC 3.4.19.12)
